Endogenous and exogenous metabolic pathways for butanol production in S
n-Butanol production in S. cerevisiae: co-ordinate use of endogenous and exogenous pathways. R. Swidah, et al. Appl Microbiol Biotechnol. 2018;102(22):9857-9866. PMC6208969, F1

Endogenous and exogenous metabolic pathways for butanol production in S. cerevisiae. A schematic diagram of the exogenous acetone-butanol-ethanol (ABE) pathway enzymes, and the endogenous threonine-based ketoacid (TBK) and glycine-butanol (GB) pathways. Gene cassettes expressing components of the ABE fermentation pathway and upstream enzymes that have been inserted into the yeast genome are depicted: Hbd (3-hydroxybutyryl-CoA dehydrogenase), Crt (3-hydroxybutyryl-CoA dehydratase), Bcd (crotonyl-CoA reductase) and Adhe2 (alcohol dehydrogenase) from Clostridium beijerinckii, and Erg10p (thiolase), Ald6p (aldehyde dehydrogenase) and Acs2p (acetyl-CoA synthetase) from S. cerevisiae. The deletion of the yeast ADH1 gene is also depicted as a red cross, and relevant components of the endogenous pathways are highlighted, Leu1p (Isopropylmalate isomerase), Leu2p (β-isopropylmalate dehydrogenase) and Leu4p/Leu9p (α-isopropylmalate synthase)
